Neuroprotective effects of H2S in Alzheimer’s disease
Hydrogen Sulfide and Endoplasmic Reticulum Stress: A Potential Therapeutic Target for Central Nervous System Degeneration Diseases. Huimin Zhong, et al. Front Pharmacol. 2020;11:702. PMC7240010, F2

Neuroprotective effects of H2S in Alzheimer’s disease. Homocysteine can increase neuronal cell apoptosis and inhibit the production of endogenous H2S and cause the upregulation of ERS-related GRP78, CHOP, and cleaved caspase-12. Proper H2S concentration protects neurons by inhibiting ROS generation and preserving MMP pathway to reduce Alzheimer’s disease symptoms. H2S can increase expression of anti-apoptotic Bcl-2 or reduce cellular ROS toxicity and also restrain homocysteine-induced ERS and hippocampal neuronal apoptosis by upregulating BDNF/TrkB pathway in Alzheimer’s disease rat models.

Candidate Mus musculus genes, from OCR of the figure and alias matching: Bdnf, hs, H2-S, oh
